A compound

Properties:
- Formula: C25H18O11
- Exact mass: 494.0849
- Mol weight: 494.40

Classification:
- Lipids > PK  Polyketides > PK13 Aromatic polyketides > PK1312 Other aromatic polyketides

This compound is 11-O-Demethyl-7-methoxypradinone II.
KEGG compound C06774

Cross-references:
- PubChem: 8994
- ChEBI: 720
- KNApSAcK: C00016801
- NIKKAJI: J534.402F
